OptFlux repository model iCM925: Cysteine and methionine metabolism /// Glyoxylate and dicarboxylate metabolism
Organism: an organism that the file does not name
1 reaction and 1 gene.

1. FMETD
   fmet + h2o <=> for + met-L  (cytoplasm)
   Genes: Cbei_3511